Pathway: L-methionine biosynthesis via salvage pathway
Organism: Staphylococcus saprophyticus subsp. saprophyticus (strain ATCC 15305 / DSM 20229 / NCIMB 8711 / NCTC 7292 / S-41)

Class: Amino-acid biosynthesis

Sub-pathway: S-methyl-5-thio-alpha-D-ribose 1-phosphate from S-methyl-5'-thioadenosine (hydrolase route)
Step 1 of 2: 5'-methylthioadenosine/S-adenosylhomocysteine nucleosidase, gene mtnN (SSP1159), UniProt Q49Y40, EC 3.2.2.9
  S-adenosyl-L-homocysteine + H2O = S-(5-deoxy-D-ribos-5-yl)-L-homocysteine + adenine [RHEA:17805]
  S-methyl-5'-thioadenosine + H2O = 5-(methylsulfanyl)-D-ribose + adenine [RHEA:13617]
  5'-deoxyadenosine + H2O => 5-deoxy-D-ribose + adenine [RHEA:29859]
  Evidence for the pathway: by sequence model
